Regulator: NEK9
Type: protein
Organism: Homo sapiens
Identifier: Q8TD19
Protein name: Serine/threonine-protein kinase Nek9

Targets:
1. NEK9 up-regulates the activity of ARHGEF2 by phosphorylation. PMID 33500736
2. NEK9 up-regulates the activity of NEDD1 by phosphorylation at Ser377. PMID 22818914
3. NEK9 up-regulates the activity of NEK6 by phosphorylation at Ser206. PMID 12840024
4. NEK9 up-regulates the activity of NEK7 by phosphorylation at Ser195. PMID 12840024
5. NEK9 up-regulates NEK9 by phosphorylation at Thr210, Ser944. PMID 14660563, PMID 21454704
6. NEK9 down-regulates the activity of MAP1LC3B by phosphorylation at Thr50. PMID 31857374